# Neuronal nicotinic acetylcholine receptor complex, alpha4-alpha5-beta2
Organism: Rattus norvegicus
Complex Portal accession: CPX-215
Also called: ionotropic acetylcholine receptor complex; neuronal acetylcholine receptor; alpha4-alpha5-beta2; neuronal nicotinic acetylcholine-gated ion channel complex; neuronal nicotinic cholinergic receptor complex, alpha4-alpha5-beta2; neuronal nicotinic acetylcholine-gated receptor-channel complex; neuronal nicotinic acetylcholine-gated cation channel complex; neuronal nicotinic acetylcholine-gated receptor complex
Assembly: Heteropentamer

A ligand-gated ion channel receptor complex that is sensitive to endogenous achetylcholine and exogenous nicotinic agents. Ligand binding causes a conformational change of the receptor resulting in the formation of a pore that is permeable to Na+ and/or Ca2+ (inward) and K+ (outward) thereby depolarising the neuron. Mediates fast, short-lived, predominantly post-synaptic (PMID:8461135) transmission of neurotransmitters. Mainly found in Central Nervous System. Has limited nicotine sensitivity compared to alpha4-beta2 receptor and is insensitive to pro-inflammatory cytokines, such as TNF-alpha or IL-1beta.

Properties: Pentamer with predicted stoichiometry of 2x alpha4-2x beta2-1x alpha5. The alpha subunit always supplies the ‘plus’-side of the ligand binding interface and determines ligand affinity whilst any subunit can supply the ‘minus’-binding side which determines ligand selectivity. At least two ligand binding sides are present. The alpha5 subunit can only occupy the 5th position and does not contribute to the ligand binding interfaces. Each subunit has four transmembrane domains and the transmembrane domains 2 line the channel influencing channel conductance and ion selectivity. Signal sequences guide cotranslational assembly in the ER membrane. Palmitoylation of cysteine residues during assembly influence cell-specific expression on the plasma membrane. N-linked, NH2-terminal glycosylation is required for insertion into the plasma membrane. Phosphorylation of the cytoplasmic loop regulates assembly, expression and function. MW ~290 kD for pentamer.

Gene Ontology: nicotinic acetylcholine-gated receptor-channel complex (GO:0005892); acetylcholine-gated cation channel activity (GO:0022848); membrane depolarization (GO:0051899); acetylcholine binding (GO:0042166)

Components:
Chrna4 processed chain (Neuronal acetylcholine receptor subunit alpha-4, UniProt P09483-PRO_0000000354)
Chrnb2 processed chain (Neuronal acetylcholine receptor subunit beta-2, UniProt P12390-PRO_0000000381)
Chrna5 processed chain (Neuronal acetylcholine receptor subunit alpha-5, UniProt P20420-PRO_0000000358)

Ligands: acetylcholine (CHEBI:15355); nicotine (CHEBI:18723)
Evidence: physical interaction evidence used in manual assertion (ECO:0000353); intact:EBI-10828463
References: PMID 24144909, PMID 20566638, PMID 19126755, PMID 10353988, PMID 19481063, PMID 25460185